Saccharomyces cerevisiae S288C: enzymatic reactions outside pathways, EC 5.6

Source: YeastPathways

Reactions:
- ATP + H2O + a supercoiled duplex DNA => ADP + phosphate + H+ + 2 single stranded DNA (EC 5.6.2.4; RXN-11135)
   enzyme: DNA 3'-5' helicase, gene not recorded (protein CPX-297)
   enzyme: dna HeliCaSe, encoded by HCS1 (YKL017C)
- wound RNA + ATP + H2O => an unwound RNA + ADP + phosphate + H+ (EC 5.6.2; RXN-11109)
   enzyme: RNA-dependent ATPase, encoded by RRP3 (YHR065C), ROK1 (YGL171W), DBP3 (YGL078C), HCA4 (YJL033W)
   enzyme: putative RNA helicase, encoded by SLH1 (YGR271W)
   enzyme: DEAD-box RNA helicase, encoded by PRP5 (YBR237W)
   enzyme: putative DNA/RNA helicase, gene not recorded (protein CPX-1316)
   enzyme: ATP-dependent DNA/RNA helicase, encoded by DBP9 (YLR276C)
   enzyme: DEAH-box RNA helicase, encoded by PRP16 (YKR086W), DHR2 (YKL078W)
   enzyme: Mitochondrial RNA Helicase, encoded by MRH4 (YGL064C)
- ATP + H2O + a supercoiled duplex DNA => ADP + phosphate + 2 single stranded DNA (EC 5.6.2.3; RXN0-4261)
   enzyme: putative helicase, encoded by YLR419W
   enzyme: TFIIH/NER complex ATPase/helicase subunit, gene not recorded (protein CPX-1659)
- a double stranded DNA + ATP => a negatively supercoiled DNA + ADP + phosphate (EC 5.6.2.2; 5.99.1.3-RXN)
   enzyme: TOPoisomerase, encoded by TOP2 (YNL088W)
- a negatively supercoiled DNA <=> a relaxed DNA (EC 5.6.2.1; 5.99.1.2-RXN)
   enzyme: TOPoisomerase, encoded by TOP1 (YOL006C)
- a kinesin-microtubules complex + ATP + H2O => a kinesin-microtubules complex + ADP + phosphate + H+ (EC 5.6.1.3; 3.6.4.4-RXN)
   enzyme: KInesin related Protein, encoded by KIP2 (YPL155C), KIP3 (YGL216W)
   enzyme: kinesin ATPase, encoded by KIP1 (YBL063W)
